KTN1 (Homo sapiens): relations recorded in Comparative Toxicogenomics Database
Gene-to-gene relations here were derived automatically, often by joining two papers through a shared chemical. They need not mean that one gene acts on the other.

KTN1 has its expression controlled by NOG [PMID 27188386].
KTN1 has its state changed by OGA.
KTN1 is affected by 17beta-estradiol [PMID 19167446]; 2,4-dibromophenyl 2,4,6-tribromophenyl ether [PMID 31675489]; 4,4'-sulfonyldiphenol [PMID 34186270]; Arsenic Trioxide [PMID 25419056]; Bisphenol B [PMID 34186270]; CGP 52608 [PMID 28238834]; Cuprizon [PMID 34122009]; DDT [PMID 25014179]; FR900359 [PMID 37730182]; Selenium [PMID 19244175]; Vitamin E [PMID 19244175]; acrolein [PMID 32699268]; aflatoxin B1 [PMID 27153756]; aflatoxin M1 [PMID 30928695]; alpha-pinene [PMID 32699268]; aristolochic acid A [PMID 33212167]; atrazine [PMID 22378314]; azoxystrobin [PMID 33512557]; benzatropine [PMID 34122009]; benzo[a]pyrene [PMID 27901495, 30157460]; bisphenol A [PMID 33376534, 34186270]; bisphenol F [PMID 31601247, 34186270]; bortezomib [PMID 20977926]; caffeine [PMID 35688186]; clorgyline [PMID 19691856].
KTN1 is affected by coumestrol [PMID 19167446]; decabromodiphenyl ether [PMID 31675489]; deguelin [PMID 33512557]; dicrotophos [PMID 28302478]; disodium selenite [PMID 18175754]; dorsomorphin [PMID 27188386]; doxorubicin [PMID 29385562]; enzyme inhibitor [PMID 23301498]; ivermectin [PMID 32959892]; kojic acid [PMID 16595896]; methyl methanesulfonate [PMID 23649840]; ozone [PMID 32699268]; perfluorooctane-1-sulfonic acid [PMID 27153767]; phenylmercury acetate [PMID 26272509, 27188386]; picoxystrobin [PMID 33512557]; ribonucleotide; sunitinib [PMID 31533062]; tert-butyl hydroperoxide [PMID 15336504]; valproic acid [PMID 29154799]; volatile organic compound [PMID 32699268].
KTN1 is in a complex with RORA.